# hsa-miR-3129-3p

Organism: Homo sapiens
Source: miRTarBase
Content: experimentally tested microRNA to target interactions; genes are those of the organism named

Weak evidence from HITS-CLIP, PMID 19536157 (2):
- RAD18 (RAD18 E3 ubiquitin protein ligase)
- SPTSSA (serine palmitoyltransferase small subunit A)

Weak evidence from HITS-CLIP, PMID 21572407 (1):
APOL4

Weak evidence from HITS-CLIP, PMID 23313552 (5):
LONRF3 CAMSAP1 RIMOC1 DYNC1I2 EPDR1

Weak evidence from HITS-CLIP, PMID 23824327 (9):
UGT2B28 FZD9 JAZF1 SLC33A1 IFTAP ARID1A SIX4 CHRDL1 GDNF

Weak evidence from HITS-CLIP, PMID 27418678 (2):
GNPTAB NSL1

Weak evidence from PAR-CLIP, PMID 21572407 (12):
EGLN1 EPHA4 FCHO2 KIAA1143 KLHL15 PBRM1 PHAF1 RAB33B RBBP6 SLC35A5 SRP9 TMEM97

Weak evidence from PAR-CLIP, PMID 22012620 (9):
- CLOCK (clock circadian regulator)
- POF1B (POF1B actin binding protein)
- PYGO1 (pygopus family PHD finger 1)
- SGO1 (shugoshin 1)
- SGTB (small glutamine rich tetratricopeptide repeat co-chaperone beta)
- SMARCAD1 (SNF2 related chromatin remodeling ATPase with DExD box 1)
- SYT4 (synaptotagmin 4)
- TMX3 (thioredoxin related transmembrane protein 3)
- ZNF675 (zinc finger protein 675)

Weak evidence from PAR-CLIP, PMID 22100165 (2):
GSTCD, DTWD2

Weak evidence from PAR-CLIP, PMID 23446348 (6):
PPIG PMAIP1 TLE3 EIF1AX BCAT1 ZBTB18

Weak evidence from PAR-CLIP, PMID 23592263 (3):
- SRSF1 (serine and arginine rich splicing factor 1)
- SRSF3 (serine and arginine rich splicing factor 3)
- TMEM245 (transmembrane protein 245)

Weak evidence from PAR-CLIP, PMID 24398324 (2):
- ABI2 (abl interactor 2)
- PDE12 (phosphodiesterase 12)

Weak evidence from PAR-CLIP, PMID 26701625 (1):
SHOX2

Weak evidence from PAR-CLIP, PMID 27292025 (1):
ARL6IP1
